4-OH-Estradiol (cpd09908) in ModelSEED biochemistry

formula C18H24O3, charge 0, mass 288.0; SMILES C[C@]12CC[C@@H]3c4ccc(O)c(O)c4CC[C@H]3[C@@H]1CC[C@@H]2O; InChIKey QOZFCKXEVSGWGS-ZHIYBZGJSA-N

Synonyms: 3,4,17beta-estriol; 3,4,17beta-trihydroxy-1,3,5[10]-estratriene; 4-Hydroxyestradiol-17beta; 4-hydroxy-17beta-estradiol; 4-hydroxyestradiol; 4OHE2; estra-1,3,5(10)-triene-3,14,17beta-triol

KEGG C14209; ChEBI 62845; BiGG hestratriol

Formed in:
- O2 + Estradiol + reduced [NADPH--hemoprotein reductase] <=> H2O + H+ + 4-OH-Estradiol + oxidized [NADPH--hemoprotein reductase] (rxn52434)
Consumed in:
- UDPglucuronate + 4-OH-Estradiol <=> UDP + H+ + 4-hydroxy-17beta-estradiol 3-O-(beta-D-glucuronate) (rxn53406)
- UDPglucuronate + 4-OH-Estradiol <=> UDP + H+ + 17beta-estradiol 4-O-(beta-D-glucuronate) (rxn53407)
- S-Adenosyl-L-methionine + 4-OH-Estradiol <=> S-Adenosyl-homocysteine + H+ + 4-methoxy-17beta-estradiol (rxn53419)